A KEGG ortholog group

## Reactions catalysed
* 2',4,4',6'-Tetrahydroxychalcone 4'-O-glucoside + Oxygen <=> Aureusidin 6-O-glucoside + H2O (R08008)
* 2',3,4,4',6'-Peptahydroxychalcone 4'-O-glucoside + Oxygen <=> Bracteatin 6-O-glucoside + H2O (R08009)
* 2 2',3,4,4',6'-Peptahydroxychalcone 4'-O-glucoside + Oxygen <=> 2 Aureusidin 6-O-glucoside + 2 H2O (R08010)

## Pathways
* Flavonoid biosynthesis (map00941)
* Biosynthesis of secondary metabolites (map01110)

## Functional classification
* Enzymes > 1. Oxidoreductases > 1.21  Catalysing the reaction X-H + Y-H = X-Y > 1.21.3  With oxygen as acceptor > 1.21.3.6  this ortholog

The ortholog described above: aureusidin synthase
KEGG ortholog K13079
Symbol: AS1
EC: 1.21.3.6

## Cross-references
* GO: 0033793

## References
* Ono E et al. Yellow flowers generated by expression of the aurone biosynthetic pathway. Proc Natl Acad Sci U S A 103:11075-80 (2006) doi:10.1073/pnas.0604246103
